Paracrine actions of PTHrP in bone
Osteoblast-derived PTHrP is a physiological regulator of bone formation. T. John Martin. J Clin Invest. 2005 Sep 1;115(9):2322-2324. PMC1193889, F1

Paracrine actions of PTHrP in bone. Osteoblast progenitors in bone and bone marrow produce PTHrP that acts through PTHR1 on committed preosteoblasts to enhance their differentiation to mature, matrix-producing osteoblasts. The second major effect related to stimulation of bone formation is the action of PTHrP on both mature osteoblasts and osteocytes to reduce apoptosis. For PTHrP to generate an anabolic response, it needs to be presented to its targets transiently (–). The effect of PTHrP on the bone resorption pathway is depicted, with PTHrP acting through PTHR1 on cells of the osteoblast lineage, which respond with increased production of RANKL. This requires more prolonged stimulation by PTHrP (, ), and the location of these responsive cells is such that RANKL can interact with its receptor, RANK, on hemopoietic precursors to promote increased osteoclast formation and activity. In each of its local actions the potential exists for other biological activities of PTHrP to be exerted on its target cells.

Candidate Homo sapiens genes, from OCR of the figure and alias matching: TNFSF11, TNFRSF11A, PTH1R
